Regulator: bisphenol A
Type: chemical
Organism: Homo sapiens
Identifier: CHEBI:33216

Targets:
1. bisphenol A (chemical) up-regulates the activity of AHR by chemical activation. PMID 31995776
2. bisphenol A (chemical) up-regulates the activity of ESR1 by chemical activation. PMID 31995776, PMID 9751507
3. bisphenol A (chemical) up-regulates the activity of ESR2 by chemical activation. PMID 9751507
4. bisphenol A (chemical) down-regulates the activity of AR by chemical inhibition. PMID 31995776
5. bisphenol A (chemical) down-regulates the activity of TPO by chemical inhibition. PMID 17379648